Morphogens involved in BBB development and integrity influence signaling of common pathways
Morphogens and blood-brain barrier function in health and disease. Nienke R Wevers, et al. Tissue Barriers. 2016 Jan-Mar;4(1):e1090524. PMC4836462, F5

The morphogens involved in BBB development and integrity influence signaling of common pathways. Morphogens involved in BBB integrity also influence common pathways involved in many biological processes throughout the body. These pathways include the Smad pathway (top left), the MAPK pathway (top right), and the PI3K-Akt pathways (bottom). These pathways are involved in development, cell proliferation, cell differentiation, cell survival, and apoptosis and proper functioning of these pathways is essential for healthy functioning of the body.

Possible Homo sapiens genes, matched automatically to the figure's text: CDC42, RHO, KIT, PTEN, MDM2, MTOR, CCND1, EIF4EBP1
